Reaction: dodecanedioyl-CoA + (R)-carnitine + H(+) = (4S)-4-[(11-Carboxyundecanoyl)oxy]-4-(trimethylammonio)butanoate + CoA
Mass and charge balanced.

The same reaction in each source database:
- BiGG: Coenzyme A + Dodecanedioyl Carnitine = L-Carnitine + Dodecanedioyl Coenzyme A

Names: Formation of Dodecanedioyl Carnitine; Production of Dodecanedioyl Carnitine

Source identifiers: BiGG FAOXC12DCc, BiGG FAOXC12DCx
MetaNetX MNXR157333
